GRB2 is a BECN1 interacting protein that regulates autophagy.
Source: Biofactoid, through Pathway Commons. Organism: Homo sapiens.
The pairs below are inferred automatically from reactions and complexes. Any citations are for those, not for the pair itself.

Network:
Found in complexes with one another: BECN1, PIK3C3 [PMID 14681455, 16467569, 16799551].

Genes (2): BECN1, PIK3C3